Regulon: NtrC regulon
Species: Shewanella loihica PV-4
Database: RegPrecise 3
Biological process: Nitrogen assimilation
Effector: Phosphorylated NtrB, signal histidine kinase
Regulator family: Fis
Regulator locus tag: Shew_3561
Regulog: NtrC - Shewanellaceae
Regulator type: Transcription factor
Regulation mode: activator
Size: 5 genes in 3 operons
Method: comparative genomics reconstruction; positions are relative to the first gene's start codon

Regulated operons:
Operon glnA
  Sites: CGCACCATATTGGTGAA at -217 (score 5.4); TGCACCTTTATGGTGCA at -178 (score 5.9)
  glnA (Shew_3554): glutamine synthetase, type I
Operon ntrB-ntrC
  Sites: TGCACCAAATTGGTGCA at -52 (score 6.3); TGCACCATTATGGTGCA at -39 (score 6.2)
  ntrB (Shew_3560): nitrogen regulation protein
  ntrC (Shew_3561): nitrogen regulation protein NR(I)
Operon glnB-amtB
  Sites: TGCGCTATTTTTGTGCG at -172 (score 4.5); CGCACCTAATTGGTGCA at -142 (score 5.8)
  glnB (Shew_0846): nitrogen regulatory protein P-II 1
  amtB (Shew_0847): ammonium transporter
